An enzyme

## Reaction
* dammarenediol II = (3S)-2,3-epoxy-2,3-dihydrosqualene + H2O

## Reactions in KEGG
* Dammarenediol-II <=> (S)-2,3-Epoxysqualene + H2O (R09701)

## Substrates
* dammarenediol II

## Products
* (3S)-2,3-epoxy-2,3-dihydrosqualene; H2O

## Pathways
* Sesquiterpenoid and triterpenoid biosynthesis (map00909)
* Biosynthesis of various plant secondary metabolites (map00999)
* Biosynthesis of secondary metabolites (map01110)

This enzyme is dammarenediol II synthase.
EC 4.2.1.125
Class: Lyases > Carbon-oxygen lyases > Hydro-lyases
Systematic name: (3S)-2,3-epoxy-2,3-dihydrosqualene hydro-lyase (dammarenediol-II-forming)
Also called: dammarenediol synthase; 2,3-oxidosqualene (20S)-dammarenediol cyclase; DDS; (S)-squalene-2,3-epoxide hydro-lyase (dammarenediol-II forming)

## Comment
* The reaction occurs in the reverse direction.

## Orthologs
* dammarenediol II synthase (DDS, K15817)

## History
* EC 4.2.1.125 created 2011

## References
* Tansakul P et al. Dammarenediol-II synthase, the first dedicated enzyme for ginsenoside biosynthesis, in Panax ginseng. FEBS Lett 580:5143-9 (2006) PMID:16962103
* Han JY et al. Expression and RNA interference-induced silencing of the dammarenediol synthase gene in Panax ginseng. Plant Cell Physiol 47:1653-62 (2006) PMID:17088293
